tmem87b (ZFIN:ZDB-GENE-091110-3)
Organism: Danio rerio
Type: Gene Ontology causal activity model

Annotated activities:
- tmem87b acts causally upstream of or within cardiac ventricle development [PMID 24694933]